Organism: Homo sapiens
Source: HTRIdb
Content: experimentally verified transcription factor binding to human genes, grouped by technique and paper

Chromatin Immunoprecipitation, PMID 16926850 (1):
- CDCP1 (CUB domain containing protein 1)

Chromatin Immunoprecipitation, PMID 17698844 (1):
- COL1A1 (collagen type I alpha 1 chain)

Transcription factor: ZBTB7B (zinc finger and BTB domain containing 7B)
